Organism: Francisella tularensis subsp. holarctica (strain LVS)

Member: Pyridoxal 5'-phosphate synthase subunit PdxS, gene pdxS (FTL_1546), UniProt Q2A260, EC 4.3.3.6
  aldehydo-D-ribose 5-phosphate + D-glyceraldehyde 3-phosphate + L-glutamine = pyridoxal 5'-phosphate + L-glutamate + phosphate + 3 H2O + H(+) [RHEA:31507]
  Evidence for the pathway: by sequence model
Member: Pyridoxal 5'-phosphate synthase subunit PdxT, gene pdxT (FTL_1545), UniProt Q2A261, EC 4.3.3.6, 3.5.1.2
  aldehydo-D-ribose 5-phosphate + D-glyceraldehyde 3-phosphate + L-glutamine = pyridoxal 5'-phosphate + L-glutamate + phosphate + 3 H2O + H(+) [RHEA:31507]
  L-glutamine + H2O = L-glutamate + NH4(+) [RHEA:15889]
  Function: Catalyzes the hydrolysis of glutamine to glutamate and ammonia as part of the biosynthesis of pyridoxal 5'-phosphate. The resulting ammonia molecule is channeled to the active site of PdxS.
  Evidence for the pathway: by sequence model

Pathway: pyridoxal 5'-phosphate biosynthesis (cofactor biosynthesis) in Francisella tularensis subsp. holarctica (strain LVS).
